A drug

[Properties]
* Formula: C17H18F3NO
* Exact mass: 309.1340
* Mol weight: 309.33

[Efficacy]
* Antidepressant, Selective serotonin reuptake inhibitor (SSRI)

[Targets]
* SLC6A4 (HTT)

[Pathways of the targets]
* Serotonergic synapse (hsa04726)

[Metabolism]
* Enzyme: CYP2C9, CYP2D6

[Interactions]
* CYP inhibition: CYP2C19, CYP2D6, CYP3A
* Transporter inhibition: ABCB1

[Class]
* Neuropsychiatric agent
* DG01659  Selective serotonin reuptake inhibitor (SSRI)
* Metabolizing enzyme substrate
* DG01642  CYP2C9 substrate
* DG01644  CYP2D6 substrate
* Metabolizing enzyme inhibitor
* DG01933  CYP2C19 inhibitor
* DG01645  CYP2D6 inhibitor
* DG02852  CYP3A/CYP3A4 inhibitor
* Transporter inhibitor
* DG01622  ABCB1 inhibitor

Name of this drug: Fluoxetine (USAN/INN)
KEGG drug D00326
Also called: Fluoxetine (TN)

[Classification]
* Anatomical Therapeutic Chemical (ATC) classification > N NERVOUS SYSTEM > N06 PSYCHOANALEPTICS > N06A ANTIDEPRESSANTS > N06AB Selective serotonin reuptake inhibitors > N06AB03 Fluoxetine
* Drug groups > Neuropsychiatric agent > DG01659  Selective serotonin reuptake inhibitor (SSRI) > DG00942  Fluoxetine
* Drug groups > Metabolizing enzyme substrate > DG01642  CYP2C9 substrate > DG00942  Fluoxetine
* Drug groups > Metabolizing enzyme substrate > DG01644  CYP2D6 substrate > DG00942  Fluoxetine
* Drug groups > Metabolizing enzyme inhibitor > DG01933  CYP2C19 inhibitor > DG00942  Fluoxetine
* Drug groups > Metabolizing enzyme inhibitor > DG01645  CYP2D6 inhibitor > DG00942  Fluoxetine
* Drug groups > Metabolizing enzyme inhibitor > DG02852  CYP3A/CYP3A4 inhibitor > DG00942  Fluoxetine
* Drug groups > Transporter inhibitor > DG01622  ABCB1 inhibitor > DG00942  Fluoxetine
* Target-based classification of drugs > Transporters > Solute carrier family > SLC6 > SLC6A4 (HTT)
* Drug metabolizing enzymes and transporters [br08309.html] > Drug metabolizing enzymes
* Drug metabolizing enzymes and transporters [br08309.html] > Drug transporters

[Comment]
* ATC code: N06AB03
* Chemical structure group: DG00942
* Product (DG00942): D00823<US>

[Cross-references]
* CAS: 54910-89-3
* PubChem: 7847392
* ChEBI: 5118
* LigandBox: D00326
* J-GLOBAL: J244.937D
